MNXR132926: reaction in the MetaNetX namespace

Reaction: H(+) + 3-nitrobenzaldehyde + NADPH = 3-nitrobenzyl alcohol + NADP(+)
Mass and charge balanced.
Compounds:
- H(+) (MNXM1; mnx:PROTON), H, charge 1, SMILES [H+]
- 3-nitrobenzaldehyde (MNXM36674; chebi:231487), C7H5NO3, charge 0, SMILES O=CC1=CC([N+](=O)[O-])=CC=C1
- NADPH (MNXM738702; chebi:57783), C21H26N7O17P3, charge -4, SMILES NC(=O)C1=CN([C@@H]2O[C@H](COP(=O)([O-])OP(=O)([O-])OC[C@H]3O[C@@H](N4C=NC5=C4N=CN=C5N)[C@H](OP(=O)([O-])[O-])[C@@H]3O)[C@@H](O)[C@H]2O)C=CC1
- 3-nitrobenzyl alcohol (MNXM36676; chebi:191016), C7H7NO3, charge 0, SMILES O=[N+]([O-])C1=CC=CC(CO)=C1
- NADP(+) (MNXM5; chebi:58349), C21H25N7O17P3, charge -3, SMILES NC(=O)C1=CC=C[N+]([C@@H]2O[C@H](COP(=O)([O-])OP(=O)([O-])OC[C@H]3O[C@@H](N4C=NC5=C4N=CN=C5N)[C@H](OP(=O)([O-])[O-])[C@@H]3O)[C@@H](O)[C@H]2O)=C1
EC numbers: 1.1.1; 1.1.1.184 (carbonyl reductase (NADPH)); 1.1.1.19 (glucuronate reductase); 1.1.1.2 (alcohol dehydrogenase (NADP(+))); 1.1.1.21 (aldose reductase); 1.1.1.213 (3alpha-hydroxysteroid dehydrogenase (Re-specific)); 1.1.1.50 (3alpha-hydroxysteroid 3-dehydrogenase (Si-specific)); 1.3.1.20 (trans-1,2-dihydrobenzene-1,2-diol dehydrogenase)

The same reaction in each source database:
- SABIO-RK 6755: H+ + NADPH + m-Nitrobenzaldehyde = NADP+ + m-Nitrobenzyl alcohol
